# Metabolic pathways (part 14 of 40)
KEGG reference pathway map01100

Clavaminate biosynthesis, arginine + glyceraldehyde-3P => clavaminate (module M00674):
Step 3: Deoxyguanidinoproclavaminic acid <=> Guanidinoproclavaminic acid. Reaction R05466: Deoxyguanidinoproclavaminic acid + 2-Oxoglutarate + Oxygen <=> Guanidinoproclavaminic acid + Succinate + CO2 [EC 1.14.11.21]. Catalysed by clavaminate synthase (cs, K12675).
Step 4: Guanidinoproclavaminic acid <=> Proclavaminic acid. Reaction R05357: Guanidinoproclavaminic acid + H2O <=> Proclavaminic acid + Urea [EC 3.5.3.22]. Catalysed by proclavaminate amidinohydrolase (pah, K12676).
Step 5: Proclavaminic acid <=> Dihydroclavaminic acid. Reaction R05468: Proclavaminic acid + Oxygen + 2-Oxoglutarate <=> Dihydroclavaminic acid + CO2 + Succinate + H2O [EC 1.14.11.21]. Catalysed by clavaminate synthase (cs, K12675).
Step 6: Dihydroclavaminic acid <=> Clavaminic acid. Reaction R05469: Dihydroclavaminic acid + Oxygen + 2-Oxoglutarate <=> Clavaminic acid + Succinate + CO2 + H2O [EC 1.14.11.21]. Catalysed by clavaminate synthase (cs, K12675).

Naphthalene degradation, naphthalene => salicylate (module M00534):
Step 1: Naphthalene <=> cis-1,2-Dihydronaphthalene-1,2-diol. Reaction R02968: Naphthalene + Oxygen + NADH + H+ <=> cis-1,2-Dihydronaphthalene-1,2-diol + NAD+ [EC 1.14.12.12]. Catalysed by naphthalene 1,2-dioxygenase ferredoxin component (nahAb, nagAb, K14578); naphthalene 1,2-dioxygenase subunit alpha (nahAc, ndoB, K14579); naphthalene 1,2-dioxygenase subunit beta (nahAd, ndoC, K14580); naphthalene 1,2-dioxygenase ferredoxin reductase component (nahAa, nagAa, K14581).
Step 2: cis-1,2-Dihydronaphthalene-1,2-diol <=> Naphthalene-1,2-diol. Reaction R04115: cis-1,2-Dihydronaphthalene-1,2-diol + NAD+ <=> Naphthalene-1,2-diol + NADH + H+ [EC 1.3.1.29]. Catalysed by cis-1,2-dihydro-1,2-dihydroxynaphthalene/dibenzothiophene dihydrodiol dehydrogenase (nahB, doxE, K14582).
Step 3: Naphthalene-1,2-diol <=> 2-Hydroxychromene-2-carboxylate. Reaction R04117: Naphthalene-1,2-diol + Oxygen <=> 2-Hydroxychromene-2-carboxylate [EC 1.13.11.56]. Catalysed by 1,2-dihydroxynaphthalene dioxygenase (nahC, K14583).
Step 4: 2-Hydroxychromene-2-carboxylate <=> trans-o-Hydroxybenzylidenepyruvate. Reaction R05137: trans-o-Hydroxybenzylidenepyruvate <=> 2-Hydroxychromene-2-carboxylate [EC 5.99.1.4]. Catalysed by 2-hydroxychromene-2-carboxylate isomerase (nahD, K14584).
Step 5: trans-o-Hydroxybenzylidenepyruvate <=> Salicylaldehyde. Reaction R05136: Salicylaldehyde + Pyruvate <=> trans-o-Hydroxybenzylidenepyruvate + H2O [EC 4.1.2.45]. Catalysed by trans-o-hydroxybenzylidenepyruvate hydratase-aldolase (nahE, K14585).
Step 6: Salicylaldehyde <=> Salicylate. Reaction R02941: Salicylaldehyde + NAD+ + H2O <=> Salicylate + NADH + H+ [EC 1.2.1.65, 1.2.1.-]. Catalysed by salicylaldehyde dehydrogenase (nahF, K00152).

Purine degradation, xanthine => urea (module M00546):
Step 1: Xanthine <=> Urate. Reaction R02103 (ygeS, XDH, yagR, yagS, ygeT, ygeU, xdhA, xdhB, yagT), as in step 7 of module M00958. Alternatively: Reaction R02107 (XDH), as in step 7 of module M00958.
Step 2: Urate <=> 5-Hydroxyisourate. Reaction R02106: Urate + Oxygen + H2O <=> 5-Hydroxyisourate + Hydrogen peroxide [EC 1.7.3.3]. Catalysed by urate oxidase (uaZ, K00365); urate oxidase / 2-oxo-4-hydroxy-4-carboxy-5-ureidoimidazoline decarboxylase (pucL, K16838). Alternatively: Reaction R09514: Urate + NADH + H+ + Oxygen <=> 5-Hydroxyisourate + NAD+ + H2O [EC 1.14.13.113]. Catalysed by FAD-dependent urate hydroxylase (hpxO, K16839); FAD-dependent urate hydroxylase (hpyO, K22879).
Step 3: 5-Hydroxyisourate <=> 5-Hydroxy-2-oxo-4-ureido-2,5-dihydro-1H-imidazole-5-carboxylate. Reaction R06601: 5-Hydroxyisourate + H2O <=> 5-Hydroxy-2-oxo-4-ureido-2,5-dihydro-1H-imidazole-5-carboxylate [EC 3.5.2.17]. Catalysed by 5-hydroxyisourate hydrolase (uraH, pucM, K07127); 5-hydroxyisourate hydrolase / 2-oxo-4-hydroxy-4-carboxy-5-ureidoimidazoline decarboxylase (TTHL, K13484); hydroxyisourate hydrolase (HIUH, K19964).
Step 4: 5-Hydroxy-2-oxo-4-ureido-2,5-dihydro-1H-imidazole-5-carboxylate <=> (S)-Allantoin. Reaction R06604: 5-Hydroxy-2-oxo-4-ureido-2,5-dihydro-1H-imidazole-5-carboxylate <=> (S)-Allantoin + CO2 [EC 4.1.1.97]. Catalysed by 5-hydroxyisourate hydrolase / 2-oxo-4-hydroxy-4-carboxy-5-ureidoimidazoline decarboxylase (TTHL, K13484); 2-oxo-4-hydroxy-4-carboxy-5-ureidoimidazoline decarboxylase (PRHOXNB, URAD, K13485); urate oxidase / 2-oxo-4-hydroxy-4-carboxy-5-ureidoimidazoline decarboxylase (pucL, K16838); 2-oxo-4-hydroxy-4-carboxy-5-ureidoimidazoline decarboxylase (hpxQ, K16840).
Step 5: (S)-Allantoin <=> Allantoate. Reaction R02425: (S)-Allantoin + H2O <=> Allantoate [EC 3.5.2.5]. Catalysed by allantoinase (allB, K01466); allantoinase (hpxB, K16842).
Step 6: Allantoate <=> Urea. Reaction R02422: Allantoate + H2O <=> (S)-Ureidoglycolate + Urea [EC 3.5.3.4]. Catalysed by allantoicase (alc, ALLC, K01477).

Und-P-alpha-L-Ara4N biosynthesis, UDP-Glc => UDP-L-Ara4FN => Und-P-alpha-L-Ara4N (module M00761):
Step 1: UDP-glucose <=> UDP-glucuronate. Reaction R00286 (UGDH), as in step 1 of module M00014.
Step 2: UDP-glucuronate <=> UDP-L-Ara4O. Reaction R07658: UDP-glucuronate + NAD+ <=> UDP-L-Ara4O + CO2 + NADH + H+ [EC 1.1.1.305]. Catalysed by UDP-4-amino-4-deoxy-L-arabinose formyltransferase / UDP-glucuronic acid dehydrogenase (UDP-4-keto-hexauronic acid decarboxylating) (arnA, pmrI, K10011).
Step 3: UDP-L-Ara4O <=> UDP-L-Ara4N. Reaction R07659: UDP-L-Ara4O + L-Glutamate <=> UDP-L-Ara4N + 2-Oxoglutarate [EC 2.6.1.87]. Catalysed by UDP-4-amino-4-deoxy-L-arabinose-oxoglutarate aminotransferase (arnB, pmrH, K07806).
Step 4: UDP-L-Ara4N <=> UDP-L-Ara4FN. Reaction R07660: 10-Formyltetrahydrofolate + UDP-L-Ara4N <=> Tetrahydrofolate + UDP-L-Ara4FN [EC 2.1.2.13]. Catalysed by UDP-4-amino-4-deoxy-L-arabinose formyltransferase / UDP-glucuronic acid dehydrogenase (UDP-4-keto-hexauronic acid decarboxylating) (arnA, pmrI, K10011).
Step 5: UDP-L-Ara4FN <=> Undecaprenyl phosphate alpha-L-Ara4FN. Reaction R07661: UDP-L-Ara4FN + di-trans,poly-cis-Undecaprenyl phosphate <=> Undecaprenyl phosphate alpha-L-Ara4FN + UDP [EC 2.4.2.53]. Catalysed by undecaprenyl-phosphate 4-deoxy-4-formamido-L-arabinose transferase (arnC, pmrF, K10012).
Step 6: Undecaprenyl phosphate alpha-L-Ara4FN <=> Undecaprenyl phosphate alpha-L-Ara4N. Reaction R07662: Undecaprenyl phosphate alpha-L-Ara4FN + H2O <=> Undecaprenyl phosphate alpha-L-Ara4N + Formate [EC 3.5.1.-]. Catalysed by undecaprenyl phosphate-alpha-L-ara4FN deformylase (arnD, K13014).

Nicotinate degradation, nicotinate => fumarate (module M00622):
Step 1: Nicotinate <=> 6-Hydroxynicotinate. Reaction R09473: Nicotinate + H2O + 2 Ferricytochrome <=> 6-Hydroxynicotinate + 2 Ferrocytochrome + 2 H+ [EC 1.17.2.1]. Catalysed by nicotinate dehydrogenase subunit A (nicA, K18029); nicotinate dehydrogenase subunit B (nicB, K18030).
Step 2: 6-Hydroxynicotinate <=> 2,5-Dihydroxypyridine. Reaction R08764: 6-Hydroxynicotinate + NADH + Oxygen + H+ <=> 2,5-Dihydroxypyridine + NAD+ + CO2 + H2O [EC 1.14.13.114]. Catalysed by 6-hydroxynicotinate 3-monooxygenase (nicC, K14974).
Step 3: 2,5-Dihydroxypyridine <=> N-Formylmaleamic acid. Reaction R09125: 2,5-Dihydroxypyridine + Oxygen <=> N-Formylmaleamic acid [EC 1.13.11.9]. Catalysed by 2,5-dihydroxypyridine 5,6-dioxygenase (nicX, K18028).
Step 4: N-Formylmaleamic acid <=> Maleamate. Reaction R09126: N-Formylmaleamic acid + H2O <=> Maleamate + Formate [EC 3.5.1.106]. Catalysed by N-formylmaleamate deformylase (nicD, K15357).
Step 5: Maleamate <=> Maleic acid. Reaction R03540: Maleic acid + Ammonia <=> Maleamate + H2O [EC 3.5.1.107]. Catalysed by maleamate amidohydrolase (nicF, K13995).
Step 6: Reaction R01087: Maleic acid <=> Fumarate [EC 5.2.1.1]. Catalysed by maleate isomerase (nicE, maiA, K01799).

Trehalose biosynthesis, D-glucose-1P => trehalose (module M00565):
Step 1: D-Glucose 1-phosphate <=> ADP-glucose. Reaction R00948: ATP + D-Glucose 1-phosphate <=> Diphosphate + ADP-glucose [EC 2.7.7.27]. Catalysed by glucose-1-phosphate adenylyltransferase (glgC, K00975).
Step 2: ADP-glucose <=> Amylose. Reaction R02421: ADP-glucose + Amylose <=> ADP + Amylose [EC 2.4.1.21, 2.4.1.242]. Catalysed by starch synthase (glgA, K00703); granule-bound starch synthase (WAXY, K13679); glycogen synthase (glgA, K20812).
Step 3: Reaction R02110: Amylose <=> Starch [EC 2.4.1.18]. Catalysed by 1,4-alpha-glucan branching enzyme (GBE1, glgB, K00700); 1,4-alpha-glucan branching enzyme (K16149).
Step 4: Starch <=> Maltodextrin. Reaction R11261: Starch + n H2O <=> (n+1) Maltodextrin [EC 3.2.1.68]. Catalysed by isoamylase (ISA, treX, K01214).
Step 5: Reaction R01824: Maltodextrin <=> 1-alpha-D-[(1->4)-alpha-D-Glucosyl](n-1)-alpha-D-glucopyranoside [EC 5.4.99.15]. Catalysed by (1->4)-alpha-D-glucan 1-alpha-D-glucosylmutase (treY, glgY, K06044).
Step 6: 1-alpha-D-[(1->4)-alpha-D-Glucosyl](n-1)-alpha-D-glucopyranoside <=> alpha,alpha-Trehalose. Reaction R11256: 1-alpha-D-[(1->4)-alpha-D-Glucosyl](n-1)-alpha-D-glucopyranoside + H2O <=> alpha,alpha-Trehalose + Maltodextrin [EC 3.2.1.141]. Catalysed by maltooligosyltrehalose trehalohydrolase (treZ, glgZ, K01236).

Isoleucine biosynthesis, threonine => 2-oxobutanoate => isoleucine (module M00570):
Step 1: L-Threonine <=> 2-Oxobutanoate. Reaction R00996: L-Threonine <=> 2-Oxobutanoate + Ammonia [EC 4.3.1.19]. Catalysed by threonine dehydratase (ilvA, tdcB, K01754); L-serine/L-threonine ammonia-lyase (SDS, SDH, K17989).
Step 2: 2-Oxobutanoate <=> (S)-2-Aceto-2-hydroxybutanoate. Reaction R08648 (ilvB, ilvH, ilvM), as in step 6 of module M00019.
Step 3: (S)-2-Aceto-2-hydroxybutanoate => (R)-3-Hydroxy-3-methyl-2-oxopentanoate. Reaction R05069 (ilvC), as in step 7 of module M00019.
Step 4: (R)-3-Hydroxy-3-methyl-2-oxopentanoate => (R)-2,3-Dihydroxy-3-methylpentanoate. Reaction R05068 (ilvC), as in step 8 of module M00019.
Step 5: (R)-2,3-Dihydroxy-3-methylpentanoate <=> (S)-3-Methyl-2-oxopentanoic acid. Reaction R05070 (ilvD), as in step 9 of module M00019.
Step 6: (S)-3-Methyl-2-oxopentanoic acid <=> L-Isoleucine. Reaction R02199 (ilvE), as in step 10 of module M00019.

Biotin biosynthesis, BioW pathway, pimelate => pimeloyl-CoA => biotin (module M00577):
Step 1: Pimelate <=> Pimeloyl-CoA. Reaction R03209: ATP + Pimelate + CoA <=> AMP + Diphosphate + Pimeloyl-CoA [EC 6.2.1.14]. Catalysed by 6-carboxyhexanoate--CoA ligase (bioW, K01906).
Step 2: Pimeloyl-CoA <=> 8-Amino-7-oxononanoate. Reaction R03210 (bioF), as in step 2 of module M00123.
Step 3: 8-Amino-7-oxononanoate <=> 7,8-Diaminononanoate. Reaction R03231 (bioA, BIO3-BIO1), as in step 3 of module M00123.
- Alternative to step 3: 8-Amino-7-oxononanoate <=> 7,8-Diaminononanoate. Reaction R10699 (bioA), as in the alternative to step 3 of module M00123.
Step 4: 7,8-Diaminononanoate <=> Dethiobiotin. Reaction R03182 (bioD, BIO3-BIO1), as in step 4 of module M00123.
Step 5: Dethiobiotin <=> Biotin. Reaction R01078 (bioB), as in step 5 of module M00123.

Keratan sulfate degradation (module M00079):
Step 1: Keratan sulfate <=> (Gal)2 (GlcNAc)2 (S)3. Reaction R07805: Keratan sulfate + H2O <=> Keratan sulfate + G01945 [EC 3.2.1.103]. Enzyme: keratan-sulfate endo-1,4-beta-galactosidase.
Step 2: (Gal)2 (GlcNAc)2 (S)3 <=> (Gal)2 (GlcNAc)2 (S)2. Reaction R07806: G01945 + H2O <=> G01977 + Sulfate [EC 3.1.6.4]. Catalysed by N-acetylgalactosamine-6-sulfatase (GALNS, K01132).
Step 3: (Gal)2 (GlcNAc)2 (S)2 <=> (Gal)1 (GlcNAc)2 (S)2. Reaction R07807: G01977 + H2O <=> G13073 + D-Galactose [EC 3.2.1.23]. Catalysed by beta-galactosidase (GLB1, ELNR1, K12309).
Step 4: (Gal)1 (GlcNAc)2 (S)2 <=> (Gal)1 (GlcNAc)2 (S)1. Reaction R07808: G13073 + H2O <=> G13074 + Sulfate [EC 3.1.6.14]. Catalysed by N-acetylglucosamine-6-sulfatase (GNS, K01137).
Step 5: (Gal)1 (GlcNAc)2 (S)1 <=> (Gal)1 (GlcNAc)1 (S)1. Reaction R07809: G13074 + H2O <=> G01391 + N-Acetyl-D-glucosamine [EC 3.2.1.52]. Catalysed by hexosaminidase (HEXA_B, K12373).
- Alternative to steps 4-5: (Gal)1 (GlcNAc)2 (S)2 <=> (Gal)1 (GlcNAc)1 (S)1. Reaction R07810: G13073 + H2O <=> G01391 + N-Acetyl-D-glucosamine 6-sulfate [EC 3.2.1.52]. Catalysed by hexosaminidase (HEXA_B, K12373).

Pikromycin/methymycin biosynthesis, methylmalonyl-CoA + malonyl-CoA => narbonolide/10-deoxymethynolide => pikromycin/methymycin (module M00776):
Step 1: (S)-Methylmalonyl-CoA + Malonyl-CoA <=> Narbonolide. Reaction R06459: 6 (S)-Methylmalonyl-CoA + Malonyl-CoA + 5 NADPH + 5 H+ <=> Narbonolide + 7 CoA + 7 CO2 + 5 NADP+ + 2 H2O [EC 2.3.1.240]. Catalysed by narbonolide/10-deoxymethynolide synthase (pikAI, K16000); narbonolide/10-deoxymethynolide synthase (pikAII, K16001); narbonolide/10-deoxymethynolide synthase (pikAIII, K16002); narbonolide synthase (pikAIV, K16003).
Step 2: Narbonolide <=> Narbomycin. Reaction R06461: Narbonolide + dTDP-D-desosamine <=> Narbomycin + dTDP [EC 2.4.1.277]. Catalysed by narbonolide/10-deoxymethynolide desosaminyltransferase (desVII, K16004); narbonolide/10-deoxymethynolide desosaminyltransferase auxiliary protein (desVIII, K16005).
Step 3: Narbomycin <=> Pikromycin. Reaction R06464: Narbomycin + 2 Reduced ferredoxin + 2 H+ + Oxygen <=> Pikromycin + 2 Oxidized ferredoxin + H2O [EC 1.14.15.33]. Catalysed by pikromycin synthase (pikC, CYP107L, K16006).
Step 4: From the substrate of step 1: (S)-Methylmalonyl-CoA + Malonyl-CoA <=> 10-Deoxymethynolide. Reaction R06458: 5 (S)-Methylmalonyl-CoA + Malonyl-CoA + 5 NADPH + 5 H+ <=> 10-Deoxymethynolide + 6 CoA + 6 CO2 + 5 NADP+ + 2 H2O [EC 2.3.1.239]. Catalysed by narbonolide/10-deoxymethynolide synthase (pikAI, K16000); narbonolide/10-deoxymethynolide synthase (pikAII, K16001); narbonolide/10-deoxymethynolide synthase (pikAIII, K16002).
Step 5: 10-Deoxymethynolide <=> 10-Deoxymethymycin. Reaction R06460: 10-Deoxymethynolide + dTDP-D-desosamine <=> 10-Deoxymethymycin + dTDP [EC 2.4.1.277]. Catalysed by narbonolide/10-deoxymethynolide desosaminyltransferase (desVII, K16004); narbonolide/10-deoxymethynolide desosaminyltransferase auxiliary protein (desVIII, K16005).
Step 6: 10-Deoxymethymycin <=> Methymycin. Reaction R06463: 10-Deoxymethymycin + 2 Reduced ferredoxin + Oxygen + 2 H+ <=> Methymycin + 2 Oxidized ferredoxin + H2O [EC 1.14.15.33]. Catalysed by pikromycin synthase (pikC, CYP107L, K16006).

Cysteine biosynthesis, methionine => cysteine (module M00609):
Step 1: L-Methionine <=> S-Adenosyl-L-methionine. Reaction R00177 (metK), as in step 1 of module M00034.
Step 2: Reaction R10404: S-Adenosyl-L-methionine <=> S-Adenosyl-L-homocysteine [EC 2.1.1.-]. Catalysed by putative AdoMet-dependent methyltransferase (yrrT, K17462).
Step 3: S-Adenosyl-L-homocysteine <=> S-Ribosyl-L-homocysteine. Reaction R00194: S-Adenosyl-L-homocysteine + H2O <=> S-Ribosyl-L-homocysteine + Adenine [EC 3.2.2.9]. Catalysed by adenosylhomocysteine nucleosidase (mtnN, mtn, K01243); adenosylhomocysteine/aminodeoxyfutalosine nucleosidase (K18284).
Step 4: S-Ribosyl-L-homocysteine <=> L-Homocysteine. Reaction R01291: S-Ribosyl-L-homocysteine <=> (S)-4,5-Dihydroxypentane-2,3-dione + L-Homocysteine [EC 4.4.1.21]. Catalysed by S-ribosylhomocysteine lyase (luxS, K07173).
Step 5: L-Homocysteine <=> L-Cystathionine. Reaction R10305: O-Acetyl-L-serine + L-Homocysteine <=> L-Cystathionine + Acetate [EC 2.5.1.134]. Catalysed by cystathionine beta-synthase (O-acetyl-L-serine) (mccA, K17216).
Step 6: L-Cystathionine <=> L-Cysteine. Reaction R01001: L-Cystathionine + H2O <=> L-Cysteine + Ammonia + 2-Oxobutanoate [EC 4.4.1.1]. Catalysed by cystathionine gamma-lyase (CTH, K01758); cystathionine gamma-lyase / homocysteine desulfhydrase (mccB, K17217).

Roseoflavin biosynthesis, FMN => roseoflavin (module M00890):
Step 1: FMN <=> 8-Demethyl-8-formylriboflavin 5'-phosphate. Reaction R11961: FMN + Oxygen <=> 8-Demethyl-8-formylriboflavin 5'-phosphate + H2O [EC 2.6.1.114]. Catalysed by 8-demethyl-8-aminoriboflavin-5'-phosphate synthase (rosB, K22598).
Step 2: 8-Demethyl-8-formylriboflavin 5'-phosphate <=> 8-Carboxy-8-demethylriboflavin 5'-phosphate. Reaction R11962: 8-Demethyl-8-formylriboflavin 5'-phosphate + H2O + Acceptor <=> 8-Carboxy-8-demethylriboflavin 5'-phosphate + Reduced acceptor [EC 2.6.1.114]. Catalysed by 8-demethyl-8-aminoriboflavin-5'-phosphate synthase (rosB, K22598).
Step 3: 8-Carboxy-8-demethylriboflavin 5'-phosphate <=> 8-Amino-8-demethylriboflavin 5'-phosphate. Reaction R11963: L-Glutamate + 8-Carboxy-8-demethylriboflavin 5'-phosphate + H2O + 2 Acceptor <=> 2-Oxoglutarate + 8-Amino-8-demethylriboflavin 5'-phosphate + CO2 + 2 Reduced acceptor [EC 2.6.1.114]. Catalysed by 8-demethyl-8-aminoriboflavin-5'-phosphate synthase (rosB, K22598).
Step 4: 8-Amino-8-demethylriboflavin 5'-phosphate <=> 8-Amino-8-demethylriboflavin. Reaction R12114: 8-Amino-8-demethylriboflavin 5'-phosphate + H2O <=> 8-Amino-8-demethylriboflavin + Orthophosphate [EC 3.1.3.-].
Step 5: 8-Amino-8-demethylriboflavin <=> 8-Demethyl-8-(methylamino)riboflavin. Reaction R11779: S-Adenosyl-L-methionine + 8-Amino-8-demethylriboflavin <=> S-Adenosyl-L-homocysteine + 8-Demethyl-8-(methylamino)riboflavin [EC 2.1.1.343]. Catalysed by 8-amino-8-demethylriboflavin N,N-dimethyltransferase (rosA, K22269).
Step 6: 8-Demethyl-8-(methylamino)riboflavin <=> Roseoflavin. Reaction R11780: S-Adenosyl-L-methionine + 8-Demethyl-8-(methylamino)riboflavin <=> S-Adenosyl-L-homocysteine + Roseoflavin [EC 2.1.1.343]. Catalysed by 8-amino-8-demethylriboflavin N,N-dimethyltransferase (rosA, K22269).

Rebeccamycin biosynthesis, tryptophan => rebeccamycin (module M00789):
Step 1: L-Tryptophan <=> 7-Chloro-L-tryptophan. Reaction R09570: L-Tryptophan + FADH2 + Cl- + Oxygen + H+ <=> 7-Chloro-L-tryptophan + FAD + 2 H2O [EC 1.14.19.9]. Catalysed by tryptophan 7-halogenase (prnA, rebH, K14266).
Step 2: 7-Chloro-L-tryptophan <=> 2-Imino-3-(7-chloroindol-3-yl)propanoate. Reaction R09560: 7-Chloro-L-tryptophan + Oxygen <=> 2-Imino-3-(7-chloroindol-3-yl)propanoate + Hydrogen peroxide [EC 1.4.3.23]. Catalysed by 7-chloro-L-tryptophan oxidase (rebO, K19884).
Step 3: 2-Imino-3-(7-chloroindol-3-yl)propanoate <=> 3,4-Bis(7-chloroindol-3-yl)pyrrole-2,5-dicarboxylate. Reaction R09566: 4 2-Imino-3-(7-chloroindol-3-yl)propanoate + Oxygen <=> 2 3,4-Bis(7-chloroindol-3-yl)pyrrole-2,5-dicarboxylate + 2 Ammonia + 2 H2O [EC 1.21.98.2]. Catalysed by dichlorochromopyrrolate synthase / catalase (rebD, K19885).
Step 4: 3,4-Bis(7-chloroindol-3-yl)pyrrole-2,5-dicarboxylate <=> Dichloroarcyriaflavin A. Reaction R09567: 3,4-Bis(7-chloroindol-3-yl)pyrrole-2,5-dicarboxylate + 4 Oxygen + 4 NADH + 4 H+ <=> Dichloroarcyriaflavin A + 2 CO2 + 6 H2O + 4 NAD+ [EC 1.13.12.17]. Catalysed by flavin-dependent monooxygenase RebC (rebC, K19886); cytochrome P450 RebP (rebP, K19887).
Step 5: Dichloroarcyriaflavin A <=> 4'-O-Demethylrebeccamycin. Reaction R09568: 4'-O-Demethylrebeccamycin + H2O <=> Dichloroarcyriaflavin A + beta-D-Glucose [EC 4.3.3.5]. Catalysed by 4'-demethylrebeccamycin synthase (rebG, K19888).
Step 6: 4'-O-Demethylrebeccamycin <=> Rebeccamycin. Reaction R09569: 4'-O-Demethylrebeccamycin + S-Adenosyl-L-methionine <=> Rebeccamycin + S-Adenosyl-L-homocysteine [EC 2.1.1.164]. Catalysed by demethylrebeccamycin-D-glucose O-methyltransferase (rebM, K19889).

Tetrahydrobiopterin biosynthesis, GTP => BH4 (module M00842):
Step 1: GTP <=> Formamidopyrimidine nucleoside triphosphate. Reaction R00428 (GCH1, folE2, GTP cyclohydrolase I), as in step 1 of module M00126.
Step 2: Formamidopyrimidine nucleoside triphosphate <=> 2,5-Diaminopyrimidine nucleoside triphosphate. Reaction R05046 (GCH1, folE2, GTP cyclohydrolase I), as in step 2 of module M00126.
Step 3: 2,5-Diaminopyrimidine nucleoside triphosphate <=> 2,5-Diamino-6-(5'-triphosphoryl-3',4'-trihydroxy-2'-oxopentyl)-amino-4-oxopyrimidine. Reaction R05048 (GCH1, folE2, GTP cyclohydrolase I), as in step 3 of module M00126.
Step 4: 2,5-Diamino-6-(5'-triphosphoryl-3',4'-trihydroxy-2'-oxopentyl)-amino-4-oxopyrimidine <=> 7,8-Dihydroneopterin 3'-triphosphate. Reaction R04639 (GCH1, folE2, GTP cyclohydrolase I), as in step 4 of module M00126.
Step 5: 7,8-Dihydroneopterin 3'-triphosphate <=> 6-Pyruvoyltetrahydropterin. Reaction R04286: 7,8-Dihydroneopterin 3'-triphosphate <=> 6-Pyruvoyltetrahydropterin + Triphosphate [EC 4.2.3.12]. Catalysed by 6-pyruvoyltetrahydropterin/6-carboxytetrahydropterin synthase (queD, ptpS, K01737); dihydroneopterin triphosphate aldolase (PTPS-III) / 6-pyruvoyltetrahydropterin synthase (PTPS, K22101).
Step 6: 6-Pyruvoyltetrahydropterin <=> Tetrahydrobiopterin. Reaction R08208: Tetrahydrobiopterin + 2 NADP+ <=> 6-Pyruvoyltetrahydropterin + 2 NADPH + 2 H+ [EC 1.1.1.153]. Catalysed by sepiapterin reductase (SPR, K00072).

L-threo-Tetrahydrobiopterin biosynthesis, GTP => L-threo-BH4 (module M00843):
Step 1: GTP <=> Formamidopyrimidine nucleoside triphosphate. Reaction R00428 (GCH1, folE2, GTP cyclohydrolase I), as in step 1 of module M00126.
Step 2: Formamidopyrimidine nucleoside triphosphate <=> 2,5-Diaminopyrimidine nucleoside triphosphate. Reaction R05046 (GCH1, folE2, GTP cyclohydrolase I), as in step 2 of module M00126.
Step 3: 2,5-Diaminopyrimidine nucleoside triphosphate <=> 2,5-Diamino-6-(5'-triphosphoryl-3',4'-trihydroxy-2'-oxopentyl)-amino-4-oxopyrimidine. Reaction R05048 (GCH1, folE2, GTP cyclohydrolase I), as in step 3 of module M00126.
Step 4: 2,5-Diamino-6-(5'-triphosphoryl-3',4'-trihydroxy-2'-oxopentyl)-amino-4-oxopyrimidine <=> 7,8-Dihydroneopterin 3'-triphosphate. Reaction R04639 (GCH1, folE2, GTP cyclohydrolase I), as in step 4 of module M00126.
Step 5: 7,8-Dihydroneopterin 3'-triphosphate <=> 6-Pyruvoyltetrahydropterin. Reaction R04286 (queD, PTPS), as in step 5 of module M00842.
Step 6: 6-Pyruvoyltetrahydropterin <=> L-threo-Tetrahydrobiopterin. Reaction R09990: L-threo-Tetrahydrobiopterin + 2 NADP+ <=> 6-Pyruvoyltetrahydropterin + 2 NADPH + 2 H+ [EC 1.1.1.325]. Catalysed by sepiapterin reductase (spr1, K17745).

Cycloserine biosynthesis, arginine/serine => cycloserine (module M00785):
Step 1: Reaction R11033: L-Arginine <=> N(omega)-Hydroxyarginine. Catalysed by Nomega-hydroxy-L-arginine synthase (dcsA, K19741).
Step 2: N(omega)-Hydroxyarginine <=> Hydroxyurea + L-Ornithine. Reaction R10466: N(omega)-Hydroxyarginine + H2O <=> L-Ornithine + Hydroxyurea [EC 3.5.3.25]. Catalysed by Nomega-hydroxy-L-arginine amidinohydrolase (dcsB, K19723).
Step 3: New starting compound: L-Serine <=> O-Acetyl-L-serine. Reaction R00586: L-Serine + Acetyl-CoA <=> O-Acetyl-L-serine + CoA [EC 2.3.1.30]. Catalysed by serine O-acetyltransferase (cysE, K00640); serine/homoserine O-acetyltransferase (dcsE, K19726); serine O-acetyltransferase (cysE, K23304).
Step 4: O-Acetyl-L-serine + Hydroxyurea <=> O-Ureido-L-serine. Reaction R10461: O-Acetyl-L-serine + Hydroxyurea <=> O-Ureido-L-serine + Acetate [EC 2.6.99.3]. Catalysed by O-ureido-L-serine/cysteine synthase (dcsD, K19725).
Step 5: Reaction R10488: O-Ureido-L-serine <=> O-Ureido-D-serine [EC 5.1.1.19]. Catalysed by O-ureido-serine racemase (dcsC, K19724).
Step 6: O-Ureido-D-serine <=> Cycloserine. Reaction R10470: O-Ureido-D-serine + ATP + H2O <=> Cycloserine + CO2 + Ammonia + ADP + Orthophosphate [EC 6.3.3.5]. Catalysed by O-ureido-D-serine cyclo-ligase (dcsG, K19727).

Staurosporine biosynthesis, tryptophan => staurosporine (module M00805):
Step 1: L-Tryptophan <=> IPA imine. Reaction R11119: L-Tryptophan + Oxygen <=> IPA imine + Hydrogen peroxide [EC 1.4.3.-]. Catalysed by tryptophan oxidase StaO (staO, K20075); tryptophan oxidase VioA (vioA, K20086).
Step 2: IPA imine <=> Chromopyrrolate. Reaction R11120: 2 IPA imine <=> Chromopyrrolate. Catalysed by chromopyrrolic acid synthase (staD, K20076).
Step 3: Chromopyrrolate <=> K-252c. Reaction R11121: Chromopyrrolate + 2 Oxygen + 2 NADH + 3 H+ <=> K-252c + 2 CO2 + 3 H2O + 2 NAD+ [EC 1.13.12.-]. Catalysed by flavin-dependent monooxygenase StaC (staC, K20077); cytochrome P450 StaP (staP, K20078).
Step 4: K-252c <=> Holyrine A. Reaction R11122: K-252c + dTDP-L-ristosamine <=> Holyrine A + dTDP [EC 2.4.-.-]. Catalysed by N-glycosyltransferase StaG (staG, K20079).
Step 5: Reaction R11123: Holyrine A <=> O-Demethyl-N-demethyl-staurosporine. Catalysed by cytochrome P450 StaN (staN, K20080).
Step 6: Reaction R11129: O-Demethyl-N-demethyl-staurosporine <=> 3'-Demethylstaurosporine. Catalysed by N-methyltransferase StaMA (staMA, K20081).
Step 7: 3'-Demethylstaurosporine <=> Staurosporine. Reaction R05757: S-Adenosyl-L-methionine + 3'-Demethylstaurosporine <=> S-Adenosyl-L-homocysteine + Staurosporine [EC 2.1.1.139]. Catalysed by O-methyltransferase StaMB (staMB, K20082).

C-1027 benzoxazolinate moiety biosynthesis, chorismate => benzoxazolinyl-CoA (module M00826):
Step 1: Chorismate <=> 2-Amino-2-deoxyisochorismate. Reaction R08956 (phzE, sgcD, sgcD1), as in step 1 of module M00835.
Step 2: 2-Amino-2-deoxyisochorismate <=> 3-(1-Carboxyvinyloxy)anthranilate. Reaction R09559: 2-Amino-2-deoxyisochorismate + FMN <=> 3-(1-Carboxyvinyloxy)anthranilate + Reduced FMN [EC 1.3.8.16]. Catalysed by 2-amino-4-deoxychorismate dehydrogenase (sgcG, K20156).
Step 3: Reaction R11362: 3-(1-Carboxyvinyloxy)anthranilate <=> 3,4-Dihydro-2-methylene-3-oxo-2H-1,4-benzoxazine-5-carboxylate. Catalysed by benzoxazolinate moiety biosynthesis protein SgcD5 (sgcD5, K21176).
Step 4: Reaction R11363: 3,4-Dihydro-2-methylene-3-oxo-2H-1,4-benzoxazine-5-carboxylate <=> 3,4-Dihydro-7-hydroxy-2-methylene-3-oxo-2H-1,4-benzoxazine-5-carboxylate [EC 1.14.-.-]. Catalysed by cytochrome P450 hydroxylase (sgcD3, K21177).
Step 5: Reaction R11364: 3,4-Dihydro-7-hydroxy-2-methylene-3-oxo-2H-1,4-benzoxazine-5-carboxylate <=> 3,4-Dihydro-7-methoxy-2-methylene-3-oxo-2H-1,4-benzoxazine-5-carboxylic acid [EC 2.1.1.-]. Catalysed by O-methyltransferase (sgcD4, K21178).
Step 6: Reaction R11365: 3,4-Dihydro-7-methoxy-2-methylene-3-oxo-2H-1,4-benzoxazine-5-carboxylic acid <=> 3,4-Dihydro-7-methoxy-2-methylene-3-oxo-2H-1,4-benzoxazine-5-carbonyl-CoA. Catalysed by CoA-ligase (sgcH, K21179).

Pyrimidine deoxyribonucleotide biosynthesis, UDP => dTTP (module M00938):
Step 1: UDP <=> dUDP. Reaction R02018 (nrdA, nrdB, RRM1, RRM2), as in step 7 of module M00053.
Step 2: dUDP <=> dUTP. Reaction R02331 (ndk, AK9), as in step 8 of module M00053.
Step 3: dUTP <=> dUMP. Reaction R02100: dUTP + H2O <=> dUMP + Diphosphate [EC 3.6.1.23, 3.6.1.-]. Catalysed by dUTP diphosphatase (dut, DUT, K01520).
Step 4: dUMP <=> dTMP. Reaction R02101: dUMP + 5,10-Methylenetetrahydrofolate <=> Dihydrofolate + dTMP [EC 2.1.1.45]. Catalysed by thymidylate synthase (thyA, TYMS, K00560); dihydrofolate reductase / thymidylate synthase (DHFR-TS, K13998). Alternatively: Reaction R06613: 5,10-Methylenetetrahydrofolate + dUMP + NADPH + H+ <=> Tetrahydrofolate + dTMP + NADP+ [EC 2.1.1.148]. Catalysed by thymidylate synthase (FAD) (thyX, thy1, K03465).
Step 5: dTMP <=> dTDP. Reaction R02094: ATP + dTMP <=> ADP + dTDP [EC 2.7.4.12, 2.7.4.9]. Catalysed by dTMP kinase (tmk, DTYMK, K00943).
Step 6: dTDP <=> dTTP. Reaction R02093: ATP + dTDP <=> ADP + dTTP [EC 2.7.4.6]. Catalysed by nucleoside-diphosphate kinase (ndk, NME, K00940); adenylate/nucleoside-diphosphate kinase (AK9, K18533).

Ethynylserine biosynthesis, lysine => ethynylserine (module M00906):
Step 1: L-Lysine <=> 4-Chloro-L-lysine. Reaction R12407: L-Lysine + 2-Oxoglutarate + Oxygen + Cl- + H+ <=> 4-Chloro-L-lysine + Succinate + CO2 + H2O [EC 1.14.20.-]. Catalysed by L-lysine 4-chlorinase (besD, K23669).
Step 2: 4-Chloro-L-lysine <=> 2-Amino-4-chloro-4-pentenoic acid. Reaction R12408: 4-Chloro-L-lysine + Reduced acceptor + Oxygen <=> 2-Amino-4-chloro-4-pentenoic acid + Acceptor + Formaldehyde + Ammonia + H2O [EC 1.14.99.-]. Catalysed by 4-chloro-allylglycine synthase (besC, K23670).
Step 3: 2-Amino-4-chloro-4-pentenoic acid <=> L-Propargylglycine. Reaction R12409: 2-Amino-4-chloro-4-pentenoic acid <=> L-Propargylglycine + Cl- + H+ [EC 4.5.1.-]. Catalysed by L-2-amino-4-chloropent-4-enoate dechlorinase/desaturase (besB, K23671).
Step 4: L-Propargylglycine <=> gamma-L-Glutamyl-L-propargylglycine. Reaction R12410: L-Propargylglycine + L-Glutamate <=> gamma-L-Glutamyl-L-propargylglycine [EC 6.3.2.-]. Catalysed by L-propargylglycine--L-glutamate ligase (besA, K23672).
Step 5: gamma-L-Glutamyl-L-propargylglycine <=> L-gamma-Glutamyl-(3R)-L-beta-ethynylserine. Reaction R12411: gamma-L-Glutamyl-L-propargylglycine + 2-Oxoglutarate + Oxygen <=> L-gamma-Glutamyl-(3R)-L-beta-ethynylserine + Succinate + CO2 [EC 1.14.11.-]. Catalysed by L-gamma-glutamyl-L-propargylglycine hydroxylase (besE, K23673).
Step 6: L-gamma-Glutamyl-(3R)-L-beta-ethynylserine <=> L-beta-Ethynylserine. Reaction R12412: L-gamma-Glutamyl-(3R)-L-beta-ethynylserine + H2O <=> L-beta-Ethynylserine + L-Glutamate.

Flavone degradation, luteolin/apigenin => DHCA/phloretate (module M00967):
Step 1: Reaction R13069: Luteolin <=> Eriodictyol. Catalysed by flavone/flavonol reductase (flr, K26176).
Step 2: Eriodictyol <=> 3-Hydroxyphloretin. Reaction R13072: Eriodictyol + NADH + H+ <=> 3-Hydroxyphloretin + NAD+. Catalysed by flavanone/flavanol-cleaving reductase (fcr, K26178).
Step 3: 3-Hydroxyphloretin <=> 3,4-Dihydroxyphenylpropanoate + Phloroglucinol. Reaction R13082: 3-Hydroxyphloretin + H2O <=> 3,4-Dihydroxyphenylpropanoate + Phloroglucinol [EC 3.7.1.4]. Catalysed by phloretin hydrolase (phy, K22906).
Step 4: New starting compound: Reaction R13066: Apigenin <=> Naringenin. Catalysed by flavone/flavonol reductase (flr, K26176).
Step 5: Naringenin <=> Phloretin. Reaction R13073: Naringenin + NADH + H+ <=> Phloretin + NAD+. Catalysed by flavanone/flavanol-cleaving reductase (fcr, K26178).
Step 6: Phloretin <=> Phloretate + Phloroglucinol. Reaction R02901: Phloretin + H2O <=> Phloretate + Phloroglucinol [EC 3.7.1.4]. Catalysed by phloretin hydrolase (phy, K22906).

CMP-Neu5Ac/Neu5Gc biosynthesis, animals, UDP-GlcNAc => CMP-Neu5Ac => CMP-Neu5Gc (module M00955):
Step 1: UDP-N-acetyl-alpha-D-glucosamine <=> N-Acetyl-D-mannosamine. Reaction R00414: UDP-N-acetyl-alpha-D-glucosamine + H2O <=> N-Acetyl-D-mannosamine + UDP [EC 3.2.1.183, 5.1.3.14]. Catalysed by UDP-N-acetylglucosamine 2-epimerase (hydrolysing) (siaA, neuC1, K08068); bifunctional UDP-N-acetylglucosamine 2-epimerase / N-acetylmannosamine kinase (GNE, K12409); UDP-N-acetylglucosamine 2-epimerase (hydrolysing) (neuC, nnaA, K24257).
Step 2: N-Acetyl-D-mannosamine <=> N-Acetyl-D-mannosamine 6-phosphate. Reaction R02705: ATP + N-Acetyl-D-mannosamine <=> ADP + N-Acetyl-D-mannosamine 6-phosphate [EC 2.7.1.60]. Catalysed by N-acylmannosamine kinase (nanK, K00885); bifunctional UDP-N-acetylglucosamine 2-epimerase / N-acetylmannosamine kinase (GNE, K12409); N-acetylmannosamine-6-phosphate 2-epimerase / N-acetylmannosamine kinase (nanEK, K13967).
Step 3: N-Acetyl-D-mannosamine 6-phosphate <=> N-Acetylneuraminate 9-phosphate. Reaction R04435: N-Acetylneuraminate 9-phosphate + Orthophosphate <=> N-Acetyl-D-mannosamine 6-phosphate + Phosphoenolpyruvate + H2O [EC 2.5.1.56, 2.5.1.57]. Catalysed by N-acetylneuraminate synthase (neuB, nnaB, K01654); sialic acid synthase (NANS, SAS, K05304).
Step 4: N-Acetylneuraminate 9-phosphate <=> N-Acetylneuraminate. Reaction R01805: N-Acetylneuraminate 9-phosphate + H2O <=> N-Acetylneuraminate + Orthophosphate [EC 3.1.3.29]. Catalysed by N-acylneuraminate-9-phosphatase (NANP, K01097).
Step 5: N-Acetylneuraminate <=> CMP-N-acetylneuraminate. Reaction R01117: CTP + N-Acetylneuraminate <=> Diphosphate + CMP-N-acetylneuraminate [EC 2.7.7.43]. Catalysed by N-acylneuraminate cytidylyltransferase (neuA, nnaC, K00983); N-acylneuraminate/3-deoxy-D-glycero-D-galacto-nononate cytidylyltransferase (CMAS, K21749).
Step 6: CMP-N-acetylneuraminate <=> CMP-N-glycoloylneuraminate. Reaction R01115: CMP-N-acetylneuraminate + 2 Ferrocytochrome b5 + Oxygen + 2 H+ <=> CMP-N-glycoloylneuraminate + 2 Ferricytochrome b5 + H2O [EC 1.14.18.2]. Catalysed by CMP-N-acetylneuraminate monooxygenase (CMAH, K08080).

Crocin biosynthesis, crocetin => crocin (module M00900):
Step 1: Crocetin <=> beta-D-Glucosyl crocetin. Reaction R09757: UDP-glucose + Crocetin <=> UDP + beta-D-Glucosyl crocetin [EC 2.4.1.271]. Catalysed by crocetin glucosyltransferase (UGT75L6, UGTCs2, K21371).
Step 2: beta-D-Glucosyl crocetin <=> beta-D-Gentiobiosyl crocetin. Reaction R10988: UDP-glucose + beta-D-Glucosyl crocetin <=> UDP + beta-D-Gentiobiosyl crocetin [EC 2.4.1.330]. Catalysed by beta-D-glucosyl crocetin beta-1,6-glucosyltransferase (UGT94E5, K21354).
Step 3: beta-D-Gentiobiosyl crocetin <=> trans-Crocetin (beta-D-glucosyl) (beta-D-gentibiosyl) ester. Reaction R09759: UDP-glucose + beta-D-Gentiobiosyl crocetin <=> UDP + trans-Crocetin (beta-D-glucosyl) (beta-D-gentibiosyl) ester [EC 2.4.1.271]. Catalysed by crocetin glucosyltransferase (UGT75L6, UGTCs2, K21371).
Step 4: From the product of step 1: beta-D-Glucosyl crocetin <=> Bis(beta-D-glucosyl) crocetin. Reaction R09758: UDP-glucose + beta-D-Glucosyl crocetin <=> UDP + Bis(beta-D-glucosyl) crocetin [EC 2.4.1.271]. Catalysed by crocetin glucosyltransferase (UGT75L6, UGTCs2, K21371).
Step 5: Bis(beta-D-glucosyl) crocetin <=> trans-Crocetin (beta-D-glucosyl) (beta-D-gentibiosyl) ester. Reaction R10989: UDP-glucose + Bis(beta-D-glucosyl) crocetin <=> UDP + trans-Crocetin (beta-D-glucosyl) (beta-D-gentibiosyl) ester [EC 2.4.1.330]. Catalysed by beta-D-glucosyl crocetin beta-1,6-glucosyltransferase (UGT94E5, K21354).
Step 6: trans-Crocetin (beta-D-glucosyl) (beta-D-gentibiosyl) ester <=> Crocin. Reaction R10990: UDP-glucose + trans-Crocetin (beta-D-glucosyl) (beta-D-gentibiosyl) ester <=> UDP + Crocin [EC 2.4.1.330]. Catalysed by beta-D-glucosyl crocetin beta-1,6-glucosyltransferase (UGT94E5, K21354).

Methanofuran biosynthesis (module M00935):
Step 1: D-Glyceraldehyde 3-phosphate <=> (5-Formylfuran-3-yl)methyl phosphate. Reaction R10935: (5-Formylfuran-3-yl)methyl phosphate + Orthophosphate + 2 H2O <=> 2 D-Glyceraldehyde 3-phosphate [EC 4.2.3.153]. Catalysed by (5-formylfuran-3-yl)methyl phosphate synthase (mfnB, K09733).
Step 2: (5-Formylfuran-3-yl)methyl phosphate <=> [5-(Aminomethyl)furan-3-yl]methyl phosphate. Reaction R11038: (5-Formylfuran-3-yl)methyl phosphate + L-Alanine <=> [5-(Aminomethyl)furan-3-yl]methyl phosphate + Pyruvate [EC 2.6.1.108]. Catalysed by (5-formylfuran-3-yl)methyl phosphate transaminase (mfnC, K19793).
Step 3: [5-(Aminomethyl)furan-3-yl]methyl phosphate <=> [5-(Aminomethyl)furan-3-yl]methyl diphosphate. Reaction R11039: [5-(Aminomethyl)furan-3-yl]methyl phosphate + ATP <=> [5-(Aminomethyl)furan-3-yl]methyl diphosphate + ADP [EC 2.7.4.31]. Catalysed by 5-(aminomethyl)-3-furanmethanol phosphate kinase (mfnE, K07144).
Step 4: New starting compound: L-Tyrosine <=> Tyramine. Reaction R00736: L-Tyrosine <=> Tyramine + CO2 [EC 4.1.1.25, 4.1.1.28]. Catalysed by tyrosine decarboxylase (TYDC, K01592); aromatic-L-amino-acid/L-tryptophan decarboxylase (DDC, TDC, K01593); tyrosine decarboxylase / aspartate 1-decarboxylase (mfnA, adc, K18933); L-tyrosine/L-DOPA decarboxylase (TYDC, K29212).
Step 5: Tyramine <=> gamma-Glutamyltyramine. Reaction R10902: ATP + Tyramine + L-Glutamate <=> ADP + Orthophosphate + gamma-Glutamyltyramine [EC 6.3.4.24]. Catalysed by tyramine---L-glutamate ligase (mfnD, K06914).
Step 6: [5-(Aminomethyl)furan-3-yl]methyl diphosphate + gamma-Glutamyltyramine <=> (4-{4-[2-(gamma-L-Glutamylamino)ethyl]phenoxymethyl}furan-2-yl)methanamine. Reaction R11040: [5-(Aminomethyl)furan-3-yl]methyl diphosphate + gamma-Glutamyltyramine <=> (4-{4-[2-(gamma-L-Glutamylamino)ethyl]phenoxymethyl}furan-2-yl)methanamine + Diphosphate [EC 2.5.1.131]. Catalysed by (4-(4-[2-(gamma-L-glutamylamino)ethyl]phenoxymethyl)furan-2-yl)methanamine synthase (mfnF, K07072).

Thiamine biosynthesis, archaea, AIR (+ NAD+) => TMP/TPP (module M00896):
Step 1: Glycine + NAD+ <=> ADP-5-ethyl-4-methylthiazole-2-carboxylate. Reaction R12026: NAD+ + Glycine + Hydrogen sulfide <=> Nicotinamide + ADP-5-ethyl-4-methylthiazole-2-carboxylate + 3 H2O [EC 2.4.2.59]. Catalysed by sulfide-dependent adenosine diphosphate thiazole synthase (thi4, K22699).
Step 2: ADP-5-ethyl-4-methylthiazole-2-carboxylate <=> 2-(2-Carboxy-4-methylthiazol-5-yl)ethyl phosphate. Reaction R10711, as in step 2 of module M00897.
Step 3: New starting compound: Aminoimidazole ribotide <=> 4-Amino-2-methyl-5-(phosphooxymethyl)pyrimidine. Reaction R03472 (thiC), as in step 6 of module M00127.
Step 4: 4-Amino-2-methyl-5-(phosphooxymethyl)pyrimidine <=> 4-Amino-5-hydroxymethyl-2-methylpyrimidine diphosphate. Reaction R04509 (THI20, thiD, thiDE, thiDN), as in step 7 of module M00127.
Step 5: 4-Amino-5-hydroxymethyl-2-methylpyrimidine diphosphate + 2-(2-Carboxy-4-methylthiazol-5-yl)ethyl phosphate <=> Thiamin monophosphate. Reaction R10712 (thiE, thiDE, THI6, thiDN, thiN), as in step 8 of module M00127.
Step 6: Thiamin monophosphate <=> Thiamin diphosphate. Reaction R00617 (thiL), as in step 9 of module M00127.

Menaquinone biosynthesis, futalosine pathway (module M00930):
Step 1: Chorismate <=> 3-[(1-Carboxyvinyl)oxy]benzoate. Reaction R10666: Chorismate <=> 3-[(1-Carboxyvinyl)oxy]benzoate + H2O [EC 4.2.1.151]. Catalysed by chorismate dehydratase (mqnA, K11782).
Step 2: 3-[(1-Carboxyvinyl)oxy]benzoate <=> 6-Amino-6-deoxyfutalosine. Reaction R10667: S-Adenosyl-L-methionine + 3-[(1-Carboxyvinyl)oxy]benzoate + H2O <=> 6-Amino-6-deoxyfutalosine + L-Methionine + HCO3- [EC 2.5.1.120]. Catalysed by aminodeoxyfutalosine synthase (mqnE, K18285).
Step 3: 6-Amino-6-deoxyfutalosine <=> Futalosine. Reaction R10695: 6-Amino-6-deoxyfutalosine + H2O <=> Futalosine + Ammonia [EC 3.5.4.40]. Catalysed by aminodeoxyfutalosine deaminase (add, K18286); aminodeoxyfutalosine deaminase (mqnX, K20810).
Step 4: Futalosine <=> Dehypoxanthine futalosine. Reaction R08587: Futalosine + H2O <=> Dehypoxanthine futalosine + Hypoxanthine [EC 3.2.2.26]. Catalysed by futalosine hydrolase (mqnB, K11783).
